A KEGG ortholog group

Reactions catalysed:
- Prostaglandin H2 + Acceptor + H2O <=> Prostaglandin G2 + Reduced acceptor (R00073)
- Arachidonate + 2 Oxygen <=> Prostaglandin G2 (R01590)

Pathways:
- Arachidonic acid metabolism (map00590)
- Metabolic pathways (map01100)
- Platelet activation (map04611)
- Serotonergic synapse (map04726)
- Regulation of lipolysis in adipocytes (map04923)

Functional classification:
- Enzymes > 1. Oxidoreductases > 1.14  Acting on paired donors, with incorporation or reduction of molecular oxygen > 1.14.99  Miscellaneous > 1.14.99.1  prostaglandin-endoperoxide synthase

This ortholog is prostaglandin-endoperoxide synthase 1.
KEGG ortholog K00509
Symbol: PTGS1, COX1
EC: 1.14.99.1

Genes in model organisms:
- Homo sapiens (human): PTGS1
- Mus musculus (house mouse): Ptgs1
- Rattus norvegicus (rat): Ptgs1
- Danio rerio (zebrafish): ptgs1

Cross-references:
- GO: 0004666

References:
- Rouzer CA and Marnett LJ. Cyclooxygenases: structural and functional insights. J Lipid Res 50 Suppl:S29-34 (2009) doi:10.1194/jlr.R800042-JLR200
- DeWitt DL and Smith WL. Primary structure of prostaglandin G/H synthase from sheep vesicular gland determined from the complementary DNA sequence. Proc Natl Acad Sci U S A 85:1412-6 (1988) PMID:3125548
